Candidate Homo sapiens genes, from OCR of the figure and alias matching: BCL2, BAK1, BAX

Caption: Cardiolipin oxidation and cytochrome c release in the mitochondrial pathway to apoptosis. A second, complementary model for redox signaling for apoptosis involves cytochrome c and the mitochondrial-specific phospholipid cardiolipin. Under normal conditions, cytochrome c binds cardiolipin through loose, electrostatic interactions. In the presence of hydrogen peroxide, a tighter interaction develops. This partially unfolds the cytochrome c and converts it to a peroxidase with cardiolipin as the substrate. Oxidized cardiolipin has a reduced affinity for cytochrome c, which then becomes soluble in the intermembrane space. Mitochondrial membrane lipids are reorganized during apoptosis. Oxidized cardiolipin appears in the outer mitochondrial membrane and attracts the pro-apoptotic protein tBID, thus facilitating release of cytochrome c and other apoptotic proteins from the mitochondrial intermembrane space.
Paper: Oxygen in human health from life to death – An approach to teaching redox biology and signaling to graduate and medical students. Margaret M. Briehl. Redox Biol. 2015 Aug;5:124-139. PMC4412967, F10
Pathway figure: Cardiolipin oxidation and cytochrome c release in the mitochondrial pathway to apoptosis
